# ykvW

Organism: Bacillus subtilis 168
Source: DBTBS 4.1

Genes
Genes Synonyms Direction Genome position Function COG ID
ykvW zosA + 1450679..1452592

 

Operon evidence: Genome analysis
Reference: Gaballa A & Helmann JD (2002)

Promoters

Binding factor Regulation Location Absolute position Binding seq.(cis-element) Experimental evidence
PerR Negative -75:-25 1451189..1451239 TAATGATAATTATTATCAAAAAGAAATTAAAATAATTATAATTGAAATTCT Gaballa A, et al. (2002): FT
SigA Promoter -38:+6 1451226..1451269 ATAATTGAAATTCTCTTCGTGCGTGCTATAATAAAGGAAGACAT Gaballa A & Helmann JD (2002): PE HB

Terminator

Terminator sequence Absolute position Position from stop codon Free energy [kcal/mol] Downstream of
TAAAACCAGCAGCCTAATCAGGCTGCTGGCTTTTTATGTATCAAG
     >>>>>>>>>>    <<<<<<<<<<
1453287..1453310
695..718
-21.6
ykvW
